Pathway: terpenoid biosynthesis
Organism: Fragaria vesca (Woodland strawberry) (Potentilla vesca)

Class: Secondary metabolite biosynthesis

Member: (-)-alpha-pinene synthase, UniProt O23945, EC 4.2.3.119
  (2E)-geranyl diphosphate = (1S,5S)-alpha-pinene + diphosphate [RHEA:25488] PMID:15522848
  Cofactors: Mg(2+), Mn(2+)
  Location: Cytoplasm, cytosol
  Function: Monoterpene synthase catalyzing the production of (-)-alpha-pinene, beta-phellandrene and beta-myrcene as the major products. Unable to use farnesyl diphosphate as substrate. Exclusively expressed in the fruit of wild strawberries. Not detected in cultivated varieties.
Member: (3S,6E)-nerolidol synthase 1, chloroplastic, UniProt P0CV96, EC 4.2.3.48
  (2E,6E)-farnesyl diphosphate + H2O = (3S,6E)-nerolidol + diphosphate [RHEA:27530]
  Cofactors: Mg(2+), Mn(2+)
  Location: Plastid, chloroplast
